Pathway figure: Dual roles of the cGAS–STING pathway
Paper: Beyond tumour suppression: cGAS‐STING pathway in urologic malignancies: Context‐dependent duality and therapeutic implications. Qi Wei, et al. Clin Transl Med. 2025 Nov;15(11). PMC12640615, F2
Candidate Homo sapiens genes, from OCR of the figure and alias matching: IRF3, CGAS, SLC14A1, NLRP3, IL6, BCL2, NCOA4, VDAC2

Caption: Dual roles of the cGAS–STING pathway. The cGAS–STING pathway plays a complex dual role in urological malignancies. Its canonical activation can recruit CD8+ T cells and trigger various tumour‐suppressive cell death mechanisms, such as ferroptosis, apoptosis, autophagy and pyroptosis. Conversely, persistent pathway activation, NC‐STING signalling or specific downstream effector engagement may promote tumourigenesis. For instance, canonical cGAS–STING activation can shape TME by up‐regulating CAFs. Moreover, NC‐STING drives TME remodelling through Breg cell expansion, disruption of mitochondrial calcium homeostasis and metabolic interference, collectively facilitating cancer progression
